MNXR178040: ubiquitin-calmodulin ligase

Reaction: diphosphate + (Ubiquitin)n-calmodulin + AMP = ATP + Calmodulins + Ubiquitins
Not balanced or not checked.
EC numbers: 6.3.2.21 (Transferred entry: 2.3.2.27 and 6.2.1.45)

The same reaction in each source database:
- ModelSEED rxn27403 (ubiquitin-calmodulin ligase; UBIQUITIN--CALMODULIN-LIGASE-RXN.c; calmodulin:ubiquitin ligase (AMP-forming); uCaM-synthetase; ubiquitin-calmodulin synthetase; ubiquityl-calmodulin synthase; ubiquityl-calmodulin synthetase): ATP + Calmodulins + Ubiquitins = PPi + AMP + UBIQUITINN-CALMODULIN
